17-Methyl-5alpha-androstane-11beta,17beta-diol
KEGG compound C15399

Properties
  Formula: C20H34O2
  Exact mass: 306.2559
  Mol weight: 306.4828

Cross-references
  PubChem: 17396396
  ChEBI: 79900
  NIKKAJI: J2.794.340C
